Curated chemical-gene interactions, Comparative Toxicogenomics Database
Organism: Mus musculus

Interactions in context:
- the compound inhibits the reaction [arachidonyl-2-chloroethylamide results in increased expression of CCL4 mRNA] (PMID 29033935)
- the compound inhibits the reaction [Carbon Tetrachloride results in increased expression of CCL4 mRNA] (PMID 29033935)
- the compound inhibits the reaction [arachidonyl-2-chloroethylamide results in increased expression of CD86 mRNA] (PMID 29033935)
- the compound inhibits the reaction [Carbon Tetrachloride results in increased expression of CD86 mRNA] (PMID 29033935)
- the compound inhibits the reaction [Carbon Tetrachloride results in increased expression of GPT protein] (PMID 32033504)
- the compound inhibits the reaction [arachidonyl-2-chloroethylamide results in increased expression of IL6 mRNA] (PMID 29033935)
- the compound inhibits the reaction [Carbon Tetrachloride results in increased expression of IL6 mRNA] (PMID 29033935)
- the compound promotes the reaction [Lipopolysaccharides results in increased expression of IL6 protein] (PMID 29906493)
- the compound inhibits the reaction [Carbon Tetrachloride results in increased expression of LY6G mRNA] (PMID 32033504)
- the compound inhibits the reaction [arachidonyl-2-chloroethylamide results in increased phosphorylation of MAPK1 protein] (PMID 29033935)
- the compound inhibits the reaction [arachidonyl-2-chloroethylamide results in increased phosphorylation of MAPK3 protein] (PMID 29033935)
- the compound inhibits the reaction [Quetiapine Fumarate affects the localization of MLKL protein] (PMID 31220554)
- the compound inhibits the reaction [Quetiapine Fumarate results in increased phosphorylation of MLKL protein] (PMID 31220554)
- the compound inhibits the reaction [arachidonyl-2-chloroethylamide results in increased activity of MPO protein] (PMID 32033504)
- the compound inhibits the reaction [arachidonyl-2-chloroethylamide results in increased expression of NOS2 mRNA] (PMID 29033935)
- the compound inhibits the reaction [Carbon Tetrachloride results in increased expression of NOS2 mRNA] (PMID 29033935)
- the compound inhibits the reaction [Carbon Tetrachloride results in increased expression of NOS2 protein] (PMID 29033935)
- the compound inhibits the reaction [arachidonyl-2-chloroethylamide affects the localization of RELA protein] (PMID 29033935)
- the compound inhibits the reaction [arachidonyl-2-chloroethylamide results in increased activity of RHOA protein] (PMID 29033935)
- the compound inhibits the reaction [Quetiapine Fumarate results in increased expression of RIPK1 protein] (PMID 31220554)
- the compound inhibits the reaction [arachidonyl-2-chloroethylamide results in increased expression of TNF mRNA] (PMID 29033935)
- the compound inhibits the reaction [arachidonyl-2-chloroethylamide results in increased expression of TNF protein] (PMID 29033935)
- the compound inhibits the reaction [Carbon Tetrachloride results in increased expression of TNF mRNA] (PMID 29033935)
- the compound inhibits the reaction [Carbon Tetrachloride results in increased expression of TNF protein] (PMID 29033935)
- the compound promotes the reaction [Lipopolysaccharides results in increased expression of TNF protein] (PMID 29906493)

Effects on cell and tissue processes:
- the compound results in increased axonogenesis involved in innervation, in Somatosensory Cortex, Neurons (PMID 27358460)
- the compound inhibits the reaction [arachidonyl-2-chloroethylamide results in increased cell chemotaxis], in Neutrophils (PMID 32033504)
- the compound inhibits the reaction [arachidonyl-2-chloroethylamide results in increased filamentous actin], in Neutrophils (PMID 32033504)
- the compound inhibits the reaction [Carbon Tetrachloride results in increased inflammatory response], in Liver (PMID 32033504)
- the compound inhibits the reaction [glyceryl 2-arachidonate results in increased macrophage chemotaxis], in Macrophages, Cell Line, Transformed (PMID 29813086)
- the compound inhibits the reaction [Carbon Tetrachloride results in increased neutrophil activation], in Liver (PMID 32033504)
- the compound inhibits the reaction [ridaifen-B inhibits the reaction [Lipopolysaccharides results in increased positive regulation of nitric oxide biosynthetic process]], in RAW 264.7 Cells (PMID 29906493)
- the compound inhibits the reaction [[arachidonyl-2-chloroethylamide affects reactive oxygen species metabolic process] which results in increased abundance of Reactive Oxygen Species], in Neutrophils (PMID 32033504)

Compound: AM 281 (MeSH C109925)
